MNXR197761: S-adenosyl-L-methionine:phosphatidyl-N-methylethanolamine N-methyltransferase

Reaction: S-adenosyl-L-homocysteine (MNXM1102167) + H(+) (MNXM1) + phosphatidyl-N,N-dimethylethanolamine (MNXM739987) = S-adenosyl-L-methionine (MNXM1363767) + phosphatidyl-N-methylethanolamine (MNXM741386)
Mass and charge balanced.
EC numbers: 2.1.1.16 (methylene-fatty-acyl-phospholipid synthase); 2.1.1.71 (phosphatidyl-N-methylethanolamine N-methyltransferase)

The same reaction in each source database:
- KEGG R03424 (S-adenosyl-L-methionine:phosphatidyl-N-methylethanolamine N-methyltransferase): S-Adenosyl-L-methionine + Phosphatidyl-N-methylethanolamine <=> S-Adenosyl-L-homocysteine + Phosphatidyl-N-dimethylethanolamine
- ModelSEED rxn06376 (S-Adenosyl-L-methionine:phosphatidyl-N-methylethanolamine N-methyltransferase; Methylene-fatty-acyl-phospholipid synthase; N-methyltransferase; Phosphatidyl-N-methylethanolamine N-methyltransferase; R03424; S-Adenosyl-L-methionine:phosphatidyl-N-methylethanolamine): S-Adenosyl-L-methionine + Phosphatidyl-N-methylethanolamine = S-Adenosyl-homocysteine + H+ + Phosphatidyl-N-dimethylethanolamine
- ModelSEED rxn33063 (Phosphatidyl-N-methylethanolamine N-methyltransferase; Methylene-fatty-acyl-phospholipid synthase; N-methyltransferase; S-Adenosyl-L-methionine:phosphatidyl-N-methylethanolamine; S-Adenosyl-L-methionine:phosphatidyl-N-methylethanolamine N-methyltransferase; rxn40_r): S-Adenosyl-L-methionine + Phosphatidyl-N-methylethanolamine = S-Adenosyl-homocysteine + H+ + Phosphatidyl-N-dimethylethanolamine
